# Itgav+Itgb8
Organism: Mus musculus

Ligands in cell-cell communication lists:
1. Col1a1 (Collagen alpha-1(I) chain): listed by CellChatDB v2, LIANA mouse consensus; COLLAGEN signalling; ecm-receptor; KEGG: mmu04512
2. Col1a2 (Collagen alpha-2(I) chain): listed by CellChatDB v2, LIANA mouse consensus; COLLAGEN signalling; ecm-receptor; KEGG: mmu04512
3. Col2a1 (Collagen alpha-1(II) chain): listed by CellChatDB v2, LIANA mouse consensus; COLLAGEN signalling; ecm-receptor; KEGG: mmu04512
4. Col4a1 (Collagen alpha-1(IV) chain): listed by CellChatDB v2, LIANA mouse consensus; COLLAGEN signalling; ecm-receptor; KEGG: mmu04512
5. Col4a2 (Collagen alpha-2(IV) chain): listed by CellChatDB v2, LIANA mouse consensus; COLLAGEN signalling; ecm-receptor; KEGG: mmu04512
6. Col4a3 (Collagen alpha-3(IV) chain): listed by CellChatDB v2, LIANA mouse consensus; COLLAGEN signalling; ecm-receptor; KEGG: mmu04512
7. Col4a4 (Collagen alpha-4(IV) chain): listed by CellChatDB v2, LIANA mouse consensus; COLLAGEN signalling; ecm-receptor; KEGG: mmu04512
8. Col4a5 (Collagen alpha-5(IV) chain): listed by CellChatDB v2, LIANA mouse consensus; COLLAGEN signalling; ecm-receptor; KEGG: mmu04512
9. Col4a6: listed by CellChatDB v2, LIANA mouse consensus; COLLAGEN signalling; ecm-receptor; KEGG: mmu04512
10. Col6a1 (Collagen alpha-1(VI) chain): listed by CellChatDB v2, LIANA mouse consensus; COLLAGEN signalling; ecm-receptor; KEGG: mmu04512
11. Col6a2 (Collagen alpha-2(VI) chain): listed by CellChatDB v2, LIANA mouse consensus; COLLAGEN signalling; ecm-receptor; KEGG: mmu04512
12. Col6a3: listed by CellChatDB v2, LIANA mouse consensus; COLLAGEN signalling; ecm-receptor; KEGG: mmu04512
13. Col6a5 (Collagen alpha-5(VI) chain): listed by CellChatDB v2, LIANA mouse consensus; COLLAGEN signalling; ecm-receptor; KEGG: mmu04512
14. Col6a6 (Collagen alpha-6(VI) chain): listed by CellChatDB v2, LIANA mouse consensus; COLLAGEN signalling; ecm-receptor; KEGG: mmu04512
15. Col9a1 (Collagen alpha-1(IX) chain): listed by CellChatDB v2, LIANA mouse consensus; COLLAGEN signalling; ecm-receptor; KEGG: mmu04512
16. Col9a2 (Collagen alpha-2(IX) chain): listed by CellChatDB v2, LIANA mouse consensus; COLLAGEN signalling; ecm-receptor; KEGG: mmu04512
17. Col9a3: listed by CellChatDB v2, LIANA mouse consensus; COLLAGEN signalling; ecm-receptor; KEGG: mmu04512
18. Fn1 (Fibronectin): listed by CellChatDB v2, LIANA mouse consensus; FN1 signalling; ecm-receptor; KEGG: mmu04512
19. Lama1 (Laminin subunit alpha-1): listed by CellChatDB v2, LIANA mouse consensus; LAMININ signalling; ecm-receptor; KEGG: mmu04512
20. Lama2 (Laminin subunit alpha-2): listed by CellChatDB v2, LIANA mouse consensus; LAMININ signalling; ecm-receptor; KEGG: mmu04512
21. Lama3 (Laminin subunit alpha-3): listed by CellChatDB v2, LIANA mouse consensus; LAMININ signalling; ecm-receptor; KEGG: mmu04512
22. Lama4 (Laminin subunit alpha-4): listed by CellChatDB v2, LIANA mouse consensus; LAMININ signalling; ecm-receptor; KEGG: mmu04512
23. Lama5 (Laminin subunit alpha-5): listed by CellChatDB v2, LIANA mouse consensus; LAMININ signalling; ecm-receptor; KEGG: mmu04512
24. Lamb1 (Laminin subunit beta-1): listed by CellChatDB v2, LIANA mouse consensus; LAMININ signalling; ecm-receptor; KEGG: mmu04512
25. Lamb2 (Laminin subunit beta-2): listed by CellChatDB v2, LIANA mouse consensus; LAMININ signalling; ecm-receptor; KEGG: mmu04512
26. Lamb3 (Laminin subunit beta-3): listed by CellChatDB v2, LIANA mouse consensus; LAMININ signalling; ecm-receptor; KEGG: mmu04512
27. Lamc1 (Laminin subunit gamma-1): listed by CellChatDB v2, LIANA mouse consensus; LAMININ signalling; ecm-receptor; KEGG: mmu04512
28. Lamc2 (Laminin subunit gamma-2): listed by CellChatDB v2, LIANA mouse consensus; LAMININ signalling; ecm-receptor; KEGG: mmu04512
29. Lamc3 (Laminin subunit gamma-3): listed by CellChatDB v2, LIANA mouse consensus; LAMININ signalling; ecm-receptor; KEGG: mmu04512
30. Vtn (Vitronectin): listed by CellChatDB v2, LIANA mouse consensus; VTN signalling; ecm-receptor; KEGG: mmu04512
31. Col6a4 (Collagen alpha-4(VI) chain): listed by CellChatDB v2; COLLAGEN signalling; ecm-receptor; KEGG: mmu04512
32. Tgfb1 (Transforming growth factor beta-1 proprotein): listed by Baccin 2020; Cytokine; secreted ligand; curators' verdict: correct; PMID 16258727